PLCG2 (Homo sapiens): relations recorded in Recon X
These relations were computed from reaction records, so a cited paper may support only one of the underlying steps.

PLCG2 catalyses a step that follows the step catalysed by CDIPT [PMID 1644792, 2167438, 2425833, 7607669, 7612006, 7633416 and 17 more]; INPP5B [PMID 1644792, 2167438, 7607669, 7612006, 7633416, 7721860 and 20 more]; INPP5E [PMID 1644792, 2167438, 7607669, 7612006, 7633416, 7721860 and 20 more]; OCRL [PMID 1644792, 2167438, 7607669, 7612006, 7633416, 7721860 and 20 more]; PI4K2A [PMID 164238, 1644792, 2167438, 7607669, 7612006, 7633416 and 22 more]; PI4KB [PMID 164238, 1644792, 2167438, 7607669, 7612006, 7633416 and 22 more]; PIP4K2A [PMID 164238, 1333955, 1374290, 1374684, 1376928, 1381348 and 171 more]; PIP4K2B [PMID 164238, 1333955, 1374290, 1374684, 1376928, 1381348 and 170 more]; PIP4K2C [PMID 164238, 1333955, 1374290, 1374684, 1376928, 1381348 and 170 more]; PIP5K1A [PMID 164238, 1319997, 1333955, 1374290, 1374684, 1376928 and 207 more]; PIP5K1B [PMID 164238, 1333955, 1374290, 1374684, 1376928, 1381348 and 203 more]; PIP5K1C [PMID 164238, 1333955, 1374290, 1374684, 1376928, 1381348 and 203 more]; PLD2 [PMID 1644792, 2167438, 3135804, 7607669, 7612006, 7633416 and 17 more]; SYNJ1 [PMID 1644792, 2167438, 7607669, 7612006, 7633416, 7721860 and 20 more]; SYNJ2 [PMID 1644792, 2167438, 7607669, 7612006, 7633416, 7721860 and 20 more].
PLCG2 catalyses a step that precedes the step catalysed by CEPT1 [PMID 1644792, 2167438, 7607669, 7612006, 7633416, 7789993 and 19 more]; CHPT1 [PMID 1644792, 2167438, 7607669, 7612006, 7633416, 7789993 and 16 more]; DGAT1 [PMID 1644792, 2167438, 7607669, 7612006, 7633416, 7789993 and 19 more]; DGAT2 [PMID 1644792, 2167438, 7607669, 7612006, 7633416, 7789993 and 19 more]; DGKA [PMID 1333955, 1374290, 1376928, 1599430, 1644792, 1705565 and 41 more]; DGKB [PMID 1333955, 1374290, 1376928, 1599430, 1644792, 1705565 and 41 more]; DGKD [PMID 1333955, 1374290, 1376928, 1599430, 1644792, 1705565 and 41 more]; DGKG [PMID 1333955, 1374290, 1376928, 1599430, 1644792, 1705565 and 41 more]; DGKH [PMID 1333955, 1374290, 1376928, 1599430, 1644792, 1705565 and 41 more]; DGKI [PMID 1333955, 1374290, 1376928, 1599430, 1644792, 1705565 and 41 more]; DGKQ [PMID 1333955, 1374290, 1376928, 1599430, 1644792, 1705565 and 41 more]; DGKZ [PMID 1333955, 1374290, 1376928, 1599430, 1644792, 1705565 and 41 more]; IMPA1 [PMID 1377913, 1644792, 2167438, 2906139, 7607669, 7612006 and 19 more]; IMPA2 [PMID 1377913, 1644792, 2167438, 2906139, 7607669, 7612006 and 19 more]; INPP1 [PMID 1644792, 2167438, 2906139, 7607669, 7612006, 7633416 and 18 more]; INPP5A [PMID 1333955, 1374290, 1376928, 1599430, 1644792, 1705565 and 57 more]; INPP5B [PMID 1333955, 1374290, 1376928, 1599430, 1644792, 1705565 and 56 more]; INPP5D [PMID 1374684, 1381348, 1644792, 2167438, 2466336, 2833705 and 156 more]; INPP5E [PMID 1644792, 2167438, 2906139, 7607669, 7612006, 7633416 and 27 more]; INPPL1 [PMID 1374684, 1381348, 1644792, 2167438, 2466336, 2833705 and 158 more]; ITPKA [PMID 1333955, 1374290, 1376928, 1599430, 1644792, 1654894 and 46 more]; ITPKC [PMID 1333955, 1374290, 1376928, 1599430, 1644792, 1654894 and 45 more]; LPL [PMID 1644792, 1969408, 2167438, 7607669, 7612006, 7633416 and 17 more]; SELENOI [PMID 1644792, 2167438, 7607669, 7612006, 7633416, 7789993 and 19 more]; SYNJ1 [PMID 1333955, 1374290, 1376928, 1599430, 1644792, 1705565 and 57 more].
PLCG2 controls consumption of 1-phosphatidyl-1D-myo-inositol 4,5-bisphosphate [PMID 1644792, 2167438, 7607669, 7612006, 7633416, 7789993 and 26 more]; 1-phosphatidyl-1D-myo-inositol 4-phosphate(3-) [PMID 1644792, 2167438, 7607669, 7612006, 7633416, 7789993 and 16 more]; 1-phosphatidyl-1D-myo-inositol(1-) [PMID 1644792, 2167438, 7607669, 7612006, 7633416, 7789993 and 16 more].
PLCG2 controls production of 1D-myo-inositol 1,4,5-trisphosphate(6-) [PMID 1333955, 1374290, 1376928, 1599430, 1644792, 1705565 and 41 more]; 1D-myo-inositol 1,4-bisphosphate(4-) [PMID 1644792, 2167438, 7607669, 7612006, 7633416, 7789993 and 16 more]; 1D-myo-inositol 1-phosphate(2-) [PMID 1644792, 2167438, 7607669, 7612006, 7633416, 7789993 and 16 more]; diglyceride [PMID 1334462, 1644792, 2167438, 2196173, 7607669, 7612006 and 31 more].